Pathway figure: Phenylalanine and tryptophan biosynthesis pathway for two essential amino acids
Paper: In silico prediction of candidate gene targets for the management of African cassava whitefly (Bemisia tabaci, SSA1-SG1), a key vector of viruses causing cassava brown streak disease. Tadeo Kaweesi, et al. PeerJ. 2024;12(NA). PMC10896082, F5

Caption: Biosynthesis pathway for two essential amino acids. (i) Phenylalanine pathway involving chor (Chorismate), pphn (Prephenate), phpyr (Phenylpyruvate) and (ii) Tryptophan pathway consisting of the following metabolites: 3ig3p (C′-(3-Indolyl)-glycerol 3-phosphate), anth (Anthranilate), pran (N-(5-Phospho-D-ribosyl) anthranilate), indole and 2cpr5p (1-(2-Carboxyphenylamino)-1-deoxy-D-ribulose 5-phosphate). Reactions with asterisks (**) represent reactions mediated by horizontally transfered gene. Genes highlighted in red colour are the essential genes while those highlighted in black are non-essential genes
